Contribution of irisin pathway in protective effects of mandarin juice (Citrus reticulata Blanco) on metabolic syndrome in rats fed with high fat diet
Contribution of irisin pathway in protective effects of mandarin juice (Citrus reticulata Blanco) on metabolic syndrome in rats fed with high fat diet. Lara Testai, et al. Phytother Res. 2021 Aug;35(8):4324-4333. PMC8453895, F3

Schematic representation of the irisin pathway involved in the browning of white adipose tissue [Colour figure can be viewed at wileyonlinelibrary.com]

Text mining of the figure suggests these Homo sapiens genes: PPARG, FNDC5, UCP1
